Kinase: Kdr (kinase insert domain receptor)
Species: Rattus norvegicus
Database: PhosphoSitePlus kinase-substrate dataset
Notation: residue and position, then seven residues on each side, with modifiable residues in lower case

Substrates (1):
- Kdr (kinase insert domain receptor): Y1171 AQQDGKDyIVLPMSE (in vivo)
